iG2583_1286: Methylglyoxal Metabolism
Organism: Escherichia coli O55:H7 str. CB9615
9 reactions and 8 genes.

- Aminoacetone + H2O + O2 => Hydrogen peroxide + Methylglyoxal + Ammonium in the cytosol. Aminoacetone:oxygen oxidoreductase(deaminating)(flavin-containing) (EC 1.4.3.4, 1.4.3.21, 1.4.3.6), no gene assigned.
- H+ + Methylglyoxal + NADPH => Acetol cytosol + NADP+ in the cytosol. Aldose reductase (methylglyoxal) (EC 1.1.1.-), encoded by dkgA or dkgB or yeaE or yghZ.
- H2O + Methylglyoxal => H+ + D-Lactate in the cytosol. Glyoxalase III (EC 4.2.1.130), no gene assigned.
- H+ + Methylglyoxal + NADH => D-Lactaldehyde + NAD+ in the cytosol. D-Lactaldehyde:NAD+ 1-oxidoreductase (EC 1.1.1.79, 1.1.1.78), encoded by gldA.
- H+ + D-Lactaldehyde + NADH <=> (R)-Propane-1,2-diol + NAD+ in the cytosol. Lacaldehyde reductase (R-propane-1,2-diol forming) (EC 1.1.1.77), no gene assigned.
- H+ + Methylglyoxal + NADPH => L-Lactaldehyde + NADP+ in the cytosol. L-Lactaldehyde:NADP+ 1-oxidoreductase (EC 1.1.1.283, 1.2.1.49), no gene assigned.
- Reduced glutathione + Methylglyoxal => (R)-S-Lactoylglutathione in the cytosol. Lactoylglutathione lyase (EC 4.4.1.5), encoded by gloA.
- H2O + (R)-S-Lactoylglutathione => Reduced glutathione + H+ + D-Lactate in the cytosol. Hydroxyacylglutathione hydrolase (EC 3.1.2.6), encoded by gloB.
- Dihydroxyacetone phosphate => Methylglyoxal + Phosphate in the cytosol. Methylglyoxal synthase (EC 4.2.3.3), encoded by mgsA.

Genes: dkgA, dkgB, yeaE, yghZ, gloB, gldA, gloA, mgsA